Novobiocin Drug Metabolism Action Pathway (PW145145)

Organism: Homo sapiens
Category: Drug Action

Compounds and other labels in the diagram:
Novobiocin